Organism: Shewanella baltica OS155
Source: RegPrecise 3
Regulator type: Transcription factor
Size: 9 genes in 4 operons
Method: comparative genomics reconstruction; positions are relative to the first gene's start codon

Regulated operons:
- guaB-guaA. Site: TATAATCCCGCCGCAATATT at -58 (score 4.5). Genes: guaB (Sbal_2984): Inosine-5'-monophosphate dehydrogenase (EC 1.1.1.205); guaA (Sbal_2983): GMP synthase [glutamine-hydrolyzing] (EC 6.3.5.2).
- purE-purK. Site: TATTATTCAGCGCCATGATG at -113 (score 4.7). Genes: purE (Sbal_1036): Phosphoribosylaminoimidazole carboxylase catalytic subunit (EC 4.1.1.21); purK (Sbal_1035): Phosphoribosylaminoimidazole carboxylase ATPase subunit (EC 4.1.1.21).
- gcvT-gcvH-gcvP. Site: TATAATTTCGCCGCATTTTA at -280 (score 5.6). Genes: gcvT (Sbal_0617): Aminomethyltransferase (glycine cleavage system T protein) (EC 2.1.2.10); gcvH (Sbal_0618): Glycine cleavage system H protein; gcvP (Sbal_0619): Glycine dehydrogenase [decarboxylating] (glycine cleavage system P protein) (EC 1.4.4.2).
- purM-purN. Site: TAGAATACCGCCGCATAAAA at -52 (score 5.6). Genes: purM (Sbal_1735): Phosphoribosylformylglycinamidine cyclo-ligase (EC 6.3.3.1); purN (Sbal_1734): Phosphoribosylglycinamide formyltransferase (EC 2.1.2.2).

Regulon: PUR regulon
Biological process: Purine metabolism
Regulator family: [Other]
Regulog: PUR - Shewanellaceae
